Reaction: dUDP-D-glucose <-> H2O + dUDP-4-oxo-6-deoxy-D-glucose (SABIO-RK)

Escherichia coli: dTDP-glucose 4,6-dehydratase (EC 4.2.1.46), rfbB (P55293). Source: The mechanism of 6-deoxyhexose synthesis. 3. Purification of deosythymidine diphosphate-glucose oxidoreductase (PMID 4309149).
  - dUDP-D-glucose => dUDP-4-oxo-6-deoxy-D-glucose + H2O; pH 8, 37 °C; Km(dUDP-D-glucose) 0.0022 M, concentration(dUDP-D-glucose) 7e-05 to 0.004 M, Vmax 1.444e-05 M s^-1